alternariol
Bos taurus, Comparative Toxicogenomics Database, MeSH C005197

Alternariol results in decreased activity of protein:
- XDH (PMID 35430257)

Interactions in context:
- GUSB protein results in increased susceptibility to alternariol (PMID 22143556)
